The Curvature-stabilizing Protein YOP1 (YOP1) Family (TC 8.A.108)

Transporter Classification Database family. Class 8: Accessory Factors Involved in Transport; subclass 8.A: Auxiliary transport proteins.

The Curvature-stabilizing Protein YOP1 (YOP1) Family The endoplasmic reticulum is a dynamic network of interconnected membrane tubules. Powers et al. 2017 reconstituted a dynamic tubular membrane network with purified endoplasmic reticulum proteins. Proteoliposomes containing the membrane-fusing GTPase Sey1p (TC# 1.N.5.1.6) and the curvature-stabilizing protein Yop1p from Saccharomyces cerevisiae (TC# 8.A.108.1.1) formed a tubular network upon addition of GTP. The tubules rapidly fragment when GTP hydrolysis by Sey1p is inhibited, indicating that network maintenance requires continuous membrane fusion and that Yop1p favours the generation of highly curved membrane structures. Sey1p also forms networks with other curvature-stabilizing proteins, including reticulon and receptor expression-enhancing proteins (REEPs) from different species. Atlastin, the vertebrate orthologue of Sey1p, forms a GTP-hydrolysis-dependent network on its own, serving as both a fusion and curvature-stabilizing protein. Thus, organelle shape can be generated by a surprisingly small set of proteins and represents an energy-dependent steady state between formation and disassembly (Powers et al. 2017). Yop1 may function together with LNP1 (Sey1) (TC#s 8.A.109.1.1) to promote ER membrane fusion.